Operon: rplO to map operon
Species: Bacillus subtilis 168
Database: SubtiWiki

Genes in order:
1. rplO (BSU_01350): ribosomal protein L15 (uL15)
2. secY (BSU_01360): preprotein translocase subunit
3. adk (BSU_01370): adenylate kinase
4. map (BSU_01380): methionine aminopeptidase

Sigma factor: sigA
Negative regulation: stringent response
